Kinetic measurements of one enzymatic reaction
Trypanosoma brucei: trypanothione synthase (EC 6.3.1.9), tryS (Q8IEX1). Source: Dissecting the catalytic mechanism of Trypanosoma brucei trypanothione synthetase by kinetic analysis and computational modeling (PMID 23814051).
  - forward direction

Reaction: Enzyme-ATP-Glutathione-Glutathionylspermidine complex <-> ADP + Enzyme-Glutathione-Phosphate-Glutathionylspermidine complex (SABIO-RK)